Pathway figure: Three known pathways for the heme b biosynthesis
Paper: Microbial Synthesis of Heme b: Biosynthetic Pathways, Current Strategies, Detection, and Future Prospects. Qiuyu Yang, et al. Molecules. 2023 Apr;28(8). PMC10144233, F3
Candidate Homo sapiens genes, from OCR of the figure and alias matching: HPGD, HPD, CCN6, AGO2, VSX1, CPD, HOMER2, H1-2, SHD

Caption: The three known pathways for the heme b biosynthesis. In the protoporphyrin-dependent (PPD) and coproporphyrin-dependent (CPD) pathways, the four methyl groups of heme b are the result of the stepwise decarboxylation of the acetate side chains of uroporphyrinogen III (UPG III), with four methyl groups produced at the C2, C7, C12, and C18 positions. The SHD pathway involves the S-adenosyl-L-methionine (SAM)-dependent methylation of the C2 and C7 positions of the tetrapyrrole backbone.
